Deoxycholic Acid
organism not stated, Comparative Toxicogenomics Database, MeSH D003840

Effects on cell and tissue processes:
- calphostin C inhibits the reaction [Deoxycholic Acid results in increased apoptotic process], in Cell Line, Tumor (PMID 9770722)
- Deoxycholic Acid results in increased apoptotic process, in Cell Line, Tumor (PMID 9770722)
- Deoxycholic Acid results in increased response to oxidative stress, in Hepatocytes (PMID 8949657)
